Mal: innate immunity interactions
Curated in InnateDB. Organism: Mus musculus.

Complex of 291 interactors (physical association; G3bp1 rna, Mug1 rna, Sepsecs rna, Kif24 rna, Rtn3 rna, Tmem210 rna, Bpifb5 rna, Bcas1 rna, Mamld1 rna, 4933411K16Rik rna, Mfge8 rna, Tead3 rna, Cope rna, P4htm rna, Dnttip1 rna, Rab11fip2 rna, Dnajc10 rna, Src rna, Fbxo28 rna, Fstl4 rna, Mrpl15 rna, Zc3h10 rna, Mob3b rna, Mt4 rna, Bdkrb1 rna, Hmox1 rna, 6030452D12Rik rna, Ubr3 rna, Ikbke rna, Ctnna1 rna, Dcaf7 rna, Kndc1 rna, Camk1g rna, Dcaf5 rna, Hira rna, Ranbp2 rna, Kpnb1 rna, Mink1 rna, BC025446 rna, 1700019G17Rik rna, Ddx17 rna, Taar9 rna, Pgf rna, Mapk8ip2 rna, Rps2 rna, Slc25a4 rna, Chid1 rna, Slc25a1 rna, Pycrl rna, Tmprss3 rna, Gm6460 rna, Draxin rna, Tnxb rna, Fus rna, Rangap1 rna, Stk17b rna, Gtpbp6 rna, Fgfr4 rna, Miox rna, 2310061C15Rik rna, Tnrc6c rna, Nlrc5 rna, Epn1 rna, Dlst rna, Neu1 rna, Asb13 rna, Rere rna, Luc7l2 rna, Srsf1 rna, Ccnc rna, Ebf4 rna, Chd4 rna, Mknk2 rna, Hadh rna, Scarf2 rna, 2310036O22Rik rna, Acsf2 rna, Cxcr4 rna, Ddi2 rna, Mtch2 rna, Zfp692 rna, Ifngr2 rna, March6 rna, Rundc3a rna, Snhg3 rna, Kpna2 rna, Sox15 rna, BC005537 rna, Hdac10 rna, Pcsk7 rna, Npm3 rna, Pfkl rna, Gabarap rna, Serpina10 rna, Ddx51 rna, Sdk2 rna, Csnk1g2 rna, Pi4ka rna, Rnf115 rna, Sumo3 rna, Gnpat rna, Masp2 rna, Tbrg4 rna, Vamp2 rna, Sdf2l1 rna, Alg9 rna, Cth rna, Parvg rna, Tssk5 rna, Sh3rf1 rna, Zranb2 rna, Sec24c rna, Recql5 rna, Psmd6 rna, Parl rna, Rsl24d1 rna, Rnf5 rna, Mdn1 rna, Rab4b rna, Rexo1 rna, Thumpd3 rna, Atp13a2 rna, Pou2af1 rna, Timm23 rna, Chd3 rna, Tmbim6 rna, Ifrd2 rna, Srsf5 rna, Gnas rna, Smg5 rna, Hnrnpab rna, Mal rna, Pex19 rna, Srpr rna, Rnf4 rna, Olfr1163 rna, Traf2 rna, Bap1 rna, Aspa rna, Shisa5 rna, Acaca rna, Ddx50 rna, Olfr684 rna, Rbx1 rna, Coq6 rna, Dtnb rna, Eif4g1 rna, Morc2a rna, Opn5 rna, Anapc2 rna, Lrrc33 rna, Rabggtb rna, Pdia6 rna, Tcf3 rna, Glt8d1 rna, Wdr61 rna, Inhbb rna, Adnp2 rna, Ilf3 rna, Ubp1 rna, Ranbp3 rna, R3hdm1 rna, Mcm7 rna, Xrn2 rna, Hiat1 rna, Mcm4 rna, Pa2g4 rna, P2rx4 rna, Dand5 rna, Slc29a1 rna, Elovl1 rna, Ccna2 rna, Rbm38 rna, Dtymk rna, Appbp2 rna, ORF61 rna, Mef2d rna, Mkrn1 rna, Tkt rna, Ddx49 rna, Dgkz rna, Amy1 rna, Nat10 rna, Ankzf1 rna, Cabin1 rna, Ptp4a2 rna, Lactb2 rna, Pml rna, Imp3 rna, Polr2d rna, Bst2 rna, Emd rna, 2010204K13Rik rna, D4Wsu53e rna, Lrrc71 rna, Rcl1 rna, Arhgap23 rna, Ahcy rna, Bhlhe40 rna, Cyb5r1 rna, Bag3 rna, Ivns1abp rna, Lphn1 rna, Ak2 rna, Spcs3 rna, Tug1 rna, Nedd8 rna, B4galt1 rna, Pitpnm2 rna, 2410001C21Rik rna, Actc1 rna, Rasal1 rna, Rnf123 rna, TDPOZ1 rna, 1300001I01Rik rna, Xrcc6bp1 rna, Rer1 rna, Cyb5b rna, Pcnp rna, Stmn1 rna, Nup62 rna, Gna11 rna, Ncapd2 rna, Dpp7 rna, Vipas39 rna, Arfgap1 rna, Cd72 rna, Mll2 rna, Klhdc2 rna, Mll3 rna, Rmnd1 rna, 2810008D09Rik rna, Wdr77 rna, Slc35c2 rna, Tlk2 rna, Pdcd6 rna, Irf3 rna, Rgl2 rna, Rrnad1 rna, Clk1 rna, BC005624 rna, Zcchc17 rna, Fermt3 rna, Dync1li1 rna, Ing4 rna, Ace rna, Mettl22 rna, Tef rna, Dnaja3 rna, Pafah1b3 rna, Pdcd11 rna, Atp2a1 rna, Sall1 rna, Ctsa rna, Atg4d rna, Rbm6 rna, Slc25a12 rna, Psmb7 rna, Dctn2 rna, Ino80 rna, Chtop rna, Fbxl3 rna, Bmi1 rna, Csnk1d rna, Arl1 rna, Clcn4-2 rna, Tuba3a rna, Oxct1 rna, Trim25 rna, Tbc1d23 rna, Pnp rna, Mbtd1 rna, Trim11 rna, Akt3 rna, Kif1c rna, Prpsap1 rna, Smap2 rna, Larp1 rna, Olfr456 rna, Supt4h1 rna, Spata2 rna, Uhrf1bp1l rna, Sae1 rna). rna immunoprecipitation, B cell, spleen, PMID 23553835